sulfate transporter 3
KEGG ortholog K17471
Symbol: SULTR3

[Functional classification]
* KEGG Orthology (KO) > Brite Hierarchies > Protein families: signaling and cellular processes > Transporters
* Transporters > Other transporters > Electrochemical potential-driven transporters

[Genes in model organisms]
* Arabidopsis thaliana (thale cress): AST91, SULTR3;4, SULTR3;1, SULTR3;2, SULTR3;5
* Oryza sativa japonica (Japanese rice): 4324697, 4331703, 4337235, 4340095, 4348651, 9266924

[Cross-references]
* TC: 2.A.53.1

[References]
* Pilsyk S and Paszewski A. Sulfate permeasesphylogenetic diversity of sulfate transport. Acta Biochim Pol 56:375-84 (2009)
* Krusell L et al. The sulfate transporter SST1 is crucial for symbiotic nitrogen fixation in Lotus japonicus root nodules. Plant Cell 17:1625-36 (2005) doi:10.1105/tpc.104.030106
